A KEGG reference pathway (all organisms)

[Reactions]
- Tetrabromobisphenol A => Tribromobisphenol A. Reaction R06876: Tetrabromobisphenol A <=> Tribromobisphenol A + Hydrobromic acid [EC 1.97.1.-].
- Tribromobisphenol A => Dibromobisphenol A. Reaction R06877: Tribromobisphenol A <=> Dibromobisphenol A + Hydrobromic acid [EC 1.97.1.-].
- Dibromobisphenol A => Monobromobisphenol A. Reaction R06878: Dibromobisphenol A <=> Monobromobisphenol A + Hydrobromic acid [EC 1.97.1.-].
- Monobromobisphenol A => Bisphenol A. Reaction R06879: Monobromobisphenol A <=> Bisphenol A + Hydrobromic acid [EC 1.97.1.-].
- Bisphenol A => 4-Methyl-2,4-bis-(p-hydroxyphenyl)pent-1-ene. Reaction R06880: 2 Bisphenol A <=> 4-Methyl-2,4-bis-(p-hydroxyphenyl)pent-1-ene.
- Reaction R06881: Bisphenol A <=> 5-Hydroxybisphenol A.
- Reaction R06882: 5-Hydroxybisphenol A <=> 4,5-Bisphenol-o-quinone.
- Bisphenol A => 1,2-Bis(4-hydroxyphenyl)-2-propanol. Reaction R06883: Bisphenol A + NADH + H+ + Oxygen <=> 1,2-Bis(4-hydroxyphenyl)-2-propanol + NAD+ + H2O [EC 1.14.-.-].
- 1,2-Bis(4-hydroxyphenyl)-2-propanol => 4,4'-Dihydroxy-alpha-methylstilbene. Reaction R06885: 1,2-Bis(4-hydroxyphenyl)-2-propanol <=> 4,4'-Dihydroxy-alpha-methylstilbene + H2O [EC 4.2.1.-].
- 4,4'-Dihydroxy-alpha-methylstilbene => 4'-Hydroxyacetophenone + 4-Hydroxybenzaldehyde. Reaction R06886: 4,4'-Dihydroxy-alpha-methylstilbene + Oxygen <=> 4-Hydroxybenzaldehyde + 4'-Hydroxyacetophenone [EC 1.3.-.-].
- 4'-Hydroxyacetophenone => 4-Hydroxyphenyl acetate. Reaction R06892: 4'-Hydroxyacetophenone + NADPH + H+ + Oxygen <=> 4-Hydroxyphenyl acetate + NADP+ + H2O [EC 1.14.13.84]. Catalysed by 4-hydroxyacetophenone monooxygenase (hapE, K14520).
- 4-Hydroxyphenyl acetate => Hydroquinone. Reaction R06893: 4-Hydroxyphenyl acetate + H2O <=> Hydroquinone + Acetate [EC 3.1.1.2]. Enzyme: arylesterase.
- Bisphenol A => 2,2-Bis(4-hydroxyphenyl)-1-propanol. Reaction R06884: Bisphenol A + NADH + H+ + Oxygen <=> 2,2-Bis(4-hydroxyphenyl)-1-propanol + NAD+ + H2O [EC 1.14.13.-].
- Reaction R06887: 2,2-Bis(4-hydroxyphenyl)-1-propanol <=> 2,2-Bis(4-hydroxyphenyl)-propanoic acid.
- 2,2-Bis(4-hydroxyphenyl)-1-propanol => 2,3-Bis(4-hydroxyphenyl)-1,2-propanediol. Reaction R06888: 2,2-Bis(4-hydroxyphenyl)-1-propanol + NADH + H+ + Oxygen <=> 2,3-Bis(4-hydroxyphenyl)-1,2-propanediol + NAD+ + H2O [EC 1.14.-.-].
- Reaction R06889: 2,3-Bis(4-hydroxyphenyl)-1,2-propanediol <=> 4-Hydroxyphenacyl alcohol + 4-Hydroxybenzoate [EC 1.13.-.-].
- 4-Hydroxyphenacyl alcohol => 4-Hydroxybenzoate. Reaction R01305: 4-Hydroxyphenacyl alcohol + Oxygen <=> 4-Hydroxybenzoate + Formate [EC 1.13.11.41]. Catalysed by 2,4'-dihydroxyacetophenone dioxygenase (dad, K05913).
- 4-Ethylphenol => 1-(4'-Hydroxyphenyl)ethanol. Reaction R06890: 4-Ethylphenol + NADPH + H+ + Oxygen <=> 1-(4'-Hydroxyphenyl)ethanol + NADP+ + H2O [EC 1.14.13.-].
- 1-(4'-Hydroxyphenyl)ethanol => 4'-Hydroxyacetophenone. Reaction R06891: 1-(4'-Hydroxyphenyl)ethanol + NAD+ <=> 4'-Hydroxyacetophenone + NADH + H+ [EC 1.1.1.-].
- Reaction R09102: Bis(4-hydroxyphenyl)methane <=> Bis(4-hydroxyphenyl)methanol [EC 1.14.-.-].
- Reaction R09103: Bis(4-hydroxyphenyl)methanol <=> 4,4'-Dihydroxybenzophenone [EC 1.1.-.-].
- Reaction R09104: 4,4'-Dihydroxybenzophenone <=> 4-Hydroxyphenyl-4-hydroxybenzoate [EC 1.14.-.-].
- 4-Hydroxyphenyl-4-hydroxybenzoate => 4-Hydroxybenzoate + Hydroquinone. Reaction R09105: 4-Hydroxyphenyl-4-hydroxybenzoate + H2O <=> 4-Hydroxybenzoate + Hydroquinone [EC 3.1.1.-].

This pathway is Bisphenol degradation.
KEGG reference pathway map00363
Class: Metabolism > Xenobiotics biodegradation and metabolism

[Related pathways]
- Chlorocyclohexane and chlorobenzene degradation (map00361)
- Benzoate degradation (map00362)

[Cross-references]
- UMBBD: tbp2 bpa hap bpf

[References]
- Kitamura S et al. Comparative study of the endocrine-disrupting activity of bisphenol A and 19 related compounds. Toxicol Sci 84:249-59 (2005) doi:10.1093/toxsci/kfi074
- Steinmetz R et al. The xenoestrogen bisphenol A induces growth, differentiation, and c-fos gene expression in the female reproductive tract. Endocrinology 139:2741-7 (1998) PMID:9607780
- Elsby R et al. Comparison of the modulatory effects of human and rat liver microsomal metabolism on the estrogenicity of bisphenol A: implications for extrapolation to humans. J Pharmacol Exp Ther 297:103-13 (2001)
- Ronen Z and Abeliovich A. Anaerobic-aerobic process for microbial degradation of tetrabromobisphenol A. Appl Environ Microbiol 66:2372-7 (2000) doi:10.1128/AEM.66.6.2372-2377.2000
- Eriksson J et al. Photochemical transformations of tetrabromobisphenol A and related phenols in water. Chemosphere 54:117-26 (2004) doi:10.1016/S0045-6535(03)00704-5
- Ike M et al. Acute toxicity, mutagenicity, and estrogenicity of biodegradation products of bisphenol-A. Environ Toxicol 17:457-61 (2002) doi:10.1002/tox.10079
- Jones KH et al. 4-Ethylphenol metabolism by Aspergillus fumigatus. Appl Environ Microbiol 60:1978-83 (1994) PMID:8031091
- Inoue D et al. Degradation of Bis(4-Hydroxyphenyl)methane (bisphenol F) by Sphingobium yanoikuyae strain FM-2 isolated from river water. Appl Environ Microbiol 74:352-8 (2008) doi:10.1128/AEM.01708-07
- PubMed ids linked to this entry: 10831413, 11259533, 12242676, 14559264, 15635150, 18024680, 8031091, 9607780
